microRNA: hsa-miR-664b-5p
Species: Homo sapiens
Database: miRTarBase
Content: experimentally tested microRNA to target interactions; genes are those of the organism named

Repressed targets with strong evidence (1):
- CCNE2 (cyclin E2): Immunofluorescence, Luciferase reporter assay, qRT-PCR, Western blot (site UAAUACUGUUUAUUUUUAGCCCA, UAAUACUGUUUAUUUAAUCGGGU); PMID 28176879

Weak evidence from HITS-CLIP, PMID 23313552 (3):
- MTMR12 (myotubularin related protein 12)
- OTUD5 (OTU deubiquitinase 5)
- PARP15 (poly(ADP-ribose) polymerase family member 15)

Weak evidence from HITS-CLIP, PMID 23824327 (2):
IPCEF1, MAGT1

Weak evidence from PAR-CLIP, PMID 20371350 (4):
- CRK (CRK proto-oncogene, adaptor protein)
- PAPLN (papilin, proteoglycan like sulfated glycoprotein)
- MSANTD4 (Myb/SANT DNA binding domain containing 4 with coiled-coils)
- TFAP2A (transcription factor AP-2 alpha)

Weak evidence from PAR-CLIP, PMID 22012620 (2):
- PLAG1 (PLAG1 zinc finger)
- RHOBTB3 (Rho related BTB domain containing 3)

Weak evidence from PAR-CLIP, PMID 22100165 (1):
SMYD1

Weak evidence from PAR-CLIP, PMID 23446348 (1):
GPBP1L1

Weak evidence from PAR-CLIP, PMID 23592263 (2):
CD55, MSN

Weak evidence from PAR-CLIP, PMID 26701625 (5):
SOCS7, NXPH2, SPRY4, COLGALT1, PPIP5K1
